Reaction: D-Aspartate:oxygen oxidoreductase (deaminating)
KEGG reaction R00359

Equation:
D-Aspartate + H2O + Oxygen <=> Oxaloacetate + Ammonia + Hydrogen peroxide

Compounds:
H2O (C00001, H2O)
Oxygen (C00007, O2)
Ammonia (C00014, NH3)
Hydrogen peroxide (C00027, H2O2)
Oxaloacetate (C00036, C4H4O5)
D-Aspartate (C00402, C4H7NO4)

Substrate-product pairs:
Oxaloacetate / D-Aspartate (RC00006)
Oxygen / Hydrogen peroxide (RC02755)

Pathways:
Alanine, aspartate and glutamate metabolism (map00250)
D-Amino acid metabolism (map00470)
Metabolic pathways (map01100)

Enzymes:
D-aspartate oxidase (EC 1.4.3.1)
D-glutamate(D-aspartate) oxidase (EC 1.4.3.15)

Orthologs:
D-aspartate oxidase (DDO, K00272): human DDO

Comment:
see R00357

Cross-references:
RHEA: 12515
